Kinetic measurements of one enzymatic reaction
Homo sapiens: deoxyhypusine synthase (EC 2.5.1.46), DHPS (P49366). Source: Reversal of the deoxyhypusine synthesis reaction. Generation of spermidine or homospermidine from deoxyhypusine by deoxyhypusine synthase (PMID 12788913).
  forward direction; pH 9.5, 37 °C; concentration(Spermidine) 0.0002 M, concentration(unknown compound) 0.02 mg/ml, Km(Putrescine) 0.000203 ± 6.1e-05 M, Vmax/Km(Putrescine) 440 s^-1 g^-1, concentration(Putrescine) 0 to 0.0002 M, Vmax 0.09 ± 0.00717 M s^-1 g^-1
  forward direction; pH 9.5, 37 °C; concentration(unknown compound) 0.02 mg/ml, concentration(Putrescine) 0.0002 M, Vmax 0.0909 ± 0.00525 M s^-1 g^-1, Vmax/Km(Spermidine) 3250 s^-1 g^-1, Km(Spermidine) 2.8e-05 ± 2.8e-06 M, concentration(Spermidine) 0 to 0.0002 M
Senecio vernalis: homospermidine synthase (spermidine-specific) (EC 2.5.1.45).
  forward direction; recombinant; pH 9.25, 30 °C; concentration(Putrescine) 0.001 M, Km(Spermidine) 0.000115 ± 1.5e-05 M
  forward direction; recombinant; pH 9.25, 30 °C; kcat 0.032 s^-1, Km(Putrescine) 0.000176 ± 5e-06 M, concentration(Spermidine) 0.0004 M, Vmax 7.84e-07 katal g^-1
  forward direction; recombinant; pH 9.25, 30 °C; concentration(Spermidine) 0.001 M, Km(Putrescine) 0.000196 ± 8e-06 M
Senecio vernalis: homospermidine synthase (spermidine-specific) (EC 2.5.1.45), P60038, HSS1 (Q9SC13). Source: Molecular evolution by change of function. Alkaloid-specific homospermidine synthase retained all properties of deoxyhypusine synthase except binding the eIF5A precursor protein (PMID 12562768).
  forward direction; recombinant; pH 9.25, 30 °C; Vmax 7.84e-07 katal g^-1, kcat 0.032 s^-1, Km(Spermidine) 8.5e-05 ± 5e-06 M, concentration(Putrescine) 0.0004 M
  forward direction; recombinant; pH 9.25, 30 °C; Km(Spermidine) 1.4e-05 ± 4e-06 M, concentration(Putrescine) 4e-05 M
Senecio vernalis: homospermidine synthase (spermidine-specific) (EC 2.5.1.45), HSS1 (Q9SC13), P60038. Source: Molecular evolution by change of function. Alkaloid-specific homospermidine synthase retained all properties of deoxyhypusine synthase except binding the eIF5A precursor protein (PMID 12562768).
  forward direction; recombinant; pH 9.25, 30 °C; concentration(Spermidine) 4e-05 M, Km(Putrescine) 0.000137 ± 1.1e-05 M
Senecio vernalis: deoxyhypusine synthase (EC 2.5.1.46).
  forward direction; recombinant; pH 9.25, 30 °C; Km(Putrescine) 0.001057 ± 1.7e-05 M, concentration(Spermidine) 0.001 M
  forward direction; recombinant; pH 9.25, 30 °C; Km(Spermidine) 2.7e-05 ± 1.5e-06 M, concentration(Putrescine) 0.0004 M, kcat 0.032 s^-1, Vmax 7.67e-07 katal g^-1
  forward direction; recombinant; pH 9.25, 30 °C; Km(Spermidine) 0.00013 ± 8.6e-06 M, concentration(Putrescine) 0.001 M
Senecio vernalis: deoxyhypusine synthase (EC 2.5.1.46), DHS1 (Q9SC14). Source: Molecular evolution by change of function. Alkaloid-specific homospermidine synthase retained all properties of deoxyhypusine synthase except binding the eIF5A precursor protein (PMID 12562768).
  forward direction; recombinant; pH 9.25, 30 °C; Km(Putrescine) 0.00031 ± 7e-06 M, concentration(Spermidine) 4e-05 M
  forward direction; recombinant; pH 9.25, 30 °C; Vmax 7.67e-07 katal g^-1, Km(Putrescine) 0.000431 ± 6.6e-05 M, kcat 0.032 s^-1, concentration(Spermidine) 0.0004 M
  forward direction; recombinant; pH 9.25, 30 °C; concentration(Putrescine) 4e-05 M, Km(Spermidine) 5e-06 ± 1e-07 M

Reaction: Putrescine + Spermidine <-> 1,3-Diaminopropane + Homospermidine (SABIO-RK)
Pathways: Arginine and proline metabolism
KEGG Reaction: R01919
MetaNetX Reaction: MNXR107229
Rhea Reaction: 11237
MetaCyc Reaction: 2.5.1.45-RXN